(16S)-deshydroxymethyl-stemmadenine (cpd38252) in ModelSEED biochemistry

formula C20H25N2O2, charge 1; SMILES C/C=C1/C[NH+]2CCc3c([nH]c4ccccc34)[C@@H](C(=O)OC)[C@H]1CC2; InChIKey FWGFCRSCPPSXQL-IPPALFRBSA-O

Synonyms: (16S)-deshydroxymethylstemmadenine; (5E,6R,7S)-5-ethylidene-7-(methoxycarbonyl)-1,2,3,4,5,6,7,8-octahydro-3,6-ethanoazonino[5,4-b]indol-3-ium

ChEBI 142671

Formed in:
- H2O + NADPH + 15alpha-stemmadenine intermediate I <=> NADP + Formate + (16S)-deshydroxymethyl-stemmadenine (rxn54487)
- H2O + 15alpha-stemmadenine intermediate II => Formate + (16S)-deshydroxymethyl-stemmadenine (rxn54495)